EC 2.3.1.23: 1-acylglycerophosphocholine O-acyltransferase (BRENDA) (part 4 of 8)
Reaction: acyl-CoA + 1-acyl-sn-glycero-3-phosphocholine = CoA + 1,2-diacyl-sn-glycero-3-phosphocholine

Inhibitors (-) (continued):
- Tween 80 (0.1%); Rattus norvegicus [Hasegawa-Sasaki 1980]
- WY-14643 (inhibition of mitochondrial enzyme); Rattus norvegicus [Choy 1992]
- Zn2+ (0.1 mM, 67% inhibition, 1 mM, 93% inhibition); Saccharomyces cerevisiae [Richard 1998]

Ki:
- 0.08 mM for 1-hexadecyl propanediol-3-phosphorylcholine; Bos taurus [Weltzien 1979]
- 0.27 mM for 1-octadecyl propanediol-3-phosphorylcholine; Bos taurus [Weltzien 1979]
- 0.275 mM for 1-tetradecyl propanediol-3-phosphorylcholine; Bos taurus [Weltzien 1979]
- 0.375 mM for 1-dodecyl propanediol-3-phosphorylcholine; Bos taurus [Weltzien 1979]
- 0.93 mM for lysolecithin; Oryctolagus cuniculus [Arche 1987]
- 1.4 mM for 1-decyl propanediol-3-phosphorylcholine; Bos taurus [Weltzien 1979]

IC50:
- 0.003 mM for 3-decanoyloxy-2-methoxy-5-methyl-1,4-benzoquinone (at pH 6.9 and 37°C); Rattus norvegicus [Yamazaki 2013]
- 0.015 mM for CI-976 (complete inhibition at 0.05 mM, IC50: 0.015 mM, inhibition of Golgi complex-associated LPAT activity by the drug CI-976 stimulates Golgi tubule formation and subsequent redistribution of resident Golgi proteins to the endoplasmic reticulum, overview); Rattus norvegicus [Chambers 2005]
- 0.02 mM for 2-methoxy-5-methyl-3-tetradecanoyloxy-1,4-benzoquinone (at pH 6.9 and 37°C); Rattus norvegicus [Yamazaki 2013]
- 0.101 mM for dihydrofumigatin (at pH 6.9 and 37°C); Rattus norvegicus [Yamazaki 2013]
- 0.109 mM for fumigatin (at pH 6.9 and 37°C); Rattus norvegicus [Yamazaki 2013]
- 0.139 mM for 3-hexanoyloxy-2-methoxy-5-methyl-1,4-benzoquinone (at pH 6.9 and 37°C); Rattus norvegicus [Yamazaki 2013]
- 0.166 mM for 3,4-dihydroxy-1,2-dimethoxy-5-methylbenzene (at pH 6.9 and 37°C); Rattus norvegicus [Yamazaki 2013]
- 0.174 mM for TSI-10 (pH 6.0, 30°C, recombinant enzyme); Homo sapiens [Du 2019]
- 0.391 mM for 3-acetoxy-2-methoxy-5-methyl-1,4-benzoquinone (at pH 6.9 and 37°C); Rattus norvegicus [Yamazaki 2013]

KM:
- Km of NBD-lyso-PC and arachidonoyl CoA by the model of Bi-Bi reaction under optimal conditions. The theoretical Km values calculated by Bi-Bi kinetic equations are more accurate than that calculated by the Michaelis-Menten equation because the apparent Km of one substrate calculated by the Michaelis-Menten equation may be influenced by the concentration of another, whereas Bi-Bi kinetic equations could overcome this disadvantage. From the Lineweaver-Burk plots, a sequential kinetic mechanism can be proposed, but only a sequential Bi-Bi kinetic mechanism can be infered; Homo sapiens [Du 2019]
- enzyme kinetics; Mus musculus [Eto 2020]
- kinetic data of soluble and liposome-bound enzyme; Bos taurus [Deka 1986]
- kinetic study; Bos taurus [Sanjanwala 1988]
- kinetics; Mus musculus [Nakanishi 2006]
- 0.00045 mM for oleoyl-CoA (Vmax: 7.4 pmol/min/microgram protein for oleoyl-CoA); Homo sapiens [Kazachkov 2008]
- 0.00105-0.0057 mM for acyl-CoA (saturated and unsaturated acyl donors, human platelets); Mammalia [Choy 1992]
- 0.0012 mM for oleoyl-CoA (at 20°C); Oncorhynchus mykiss [Livermore 1988]
- 0.0017 mM for 1-acyl-sn-glycero-3-phosphocholine; Solanum tuberosum [Testet 1996]
- 0.0021 mM for stearoyl-CoA (37°C, cooperativity: Hill number 3.7); Homo sapiens [Jain 2009]
- 0.0023 mM for 1-palmitoyl-lysophosphatidylcholine (pH 7.4, 30°C, recombinant enzyme); Mus musculus [Nakanishi 2006]
- 0.0027 mM for palmitoyl-CoA; Rattus norvegicus [Hasegawa-Sasaki 1980]
- 0.0028 mM for oleoyl-CoA; Rattus norvegicus [Hasegawa-Sasaki 1980]
- 0.003 mM for palmitoyl-CoA (pH 7.4, 30°C, recombinant enzyme); Mus musculus [Nakanishi 2006]
- 0.00314 mM for docosahexanoyl-CoA (with 1-octadecenyl-sn-glycero-3-phosphoethanolamine, pH and temperature not specified in the publication); Mus musculus [Eto 2020]
- 0.0032 mM for Arachidonoyl-CoA; Rattus norvegicus [Hasegawa-Sasaki 1980]
- 0.0035 mM for linoleoyl-CoA; Rattus norvegicus [Hasegawa-Sasaki 1980]
- 0.004 mM for oleoyl-CoA (acyl acceptor 1-acyl-sn-glycero-3-phosphoinositol); Mus musculus [Wise 1980]
- 0.005 mM for Arachidonoyl-CoA (Vmax: 12.4 pmol/min/microgram protein for arachidonoyl-CoA); Homo sapiens [Kazachkov 2008]
- 0.0051 mM for stearoyl-CoA (28°C, cooperativity: Hill number 2.7); Homo sapiens [Jain 2009]
- 0.0065 mM for 1-palmitoyl-sn-glycero-3-phosphocholine; Bos taurus [Weltzien 1979]
- 0.0085 mM for palmitoyl-CoA; Oryctolagus cuniculus [Choy 1992, Arche 1987]
- 0.0091 mM for oleoyl-CoA (at 5°C); Oncorhynchus mykiss [Livermore 1988]
- 0.011 mM for Arachidonoyl-CoA (pH 6.0, 30°C, recombinant enzyme); Homo sapiens [Du 2019]
- 0.011 mM for oleoyl-CoA (acyl acceptor 1-acyl-sn-glycero-3-phosphocholine); Mus musculus [Wise 1980]
- 0.012 mM for 1-acyl-sn-glycero-3-phosphocholine (at 20°C); Oncorhynchus mykiss [Livermore 1988]
- 0.0122 mM for oleoyl-CoA (37°C, cooperativity: Hill number 1.6); Homo sapiens [Jain 2009]
- 0.0124 mM for 1-acyl-sn-glycero-3-phosphocholine; Cavia porcellus [Arthur 1987]
- 0.0124 mM for 1-acyl-sn-glycero-3-phosphocholine (enzyme from heart mitochondria); Cavia porcellus [Arthur 1987]
- 0.0131 mM for lysophosphatidylcholine (cooperativity: Hill number 1.7); Homo sapiens [Jain 2009]
- 0.0132 mM for docosahexanoyl-CoA (with 1-palmitoyl-sn-glycero-3-phosphoethanolamine, pH and temperature not specified in the publication); Mus musculus [Eto 2020]
- 0.0138 mM for 1-acyl-sn-glycero-3-phosphoinositol; Mus musculus [Wise 1980]
- 0.02 mM for oleoyl-CoA; Homo sapiens [Cao 2008]
- 0.026 mM for oleoyl-CoA; Allium ampeloprasum [Akermoun 2002]
- 0.027 mM for 1-acyl-sn-glycero-3-phosphocholine; Bos taurus [Castagnet 1997]
- 0.027 mM for lysophosphatidylcholine; Bos taurus [Jackson 2008]
- 0.032 mM for 1-acyl-sn-glycero-3-phosphocholine; Allium ampeloprasum [Akermoun 2002]
- 0.03565 mM for stearoyl-CoA (Vmax: 996 nmol/min/mg protein); Homo sapiens [Zhao 2008]
- 0.04129 mM for palmitoyl-CoA (Vmax: 1782 nmol/min/mg protein); Homo sapiens [Zhao 2008]
- 0.0465 mM for oleoyl-CoA (28°C, cooperativity: Hill number 2.0); Homo sapiens [Jain 2009]
- 0.0558 mM for Arachidonoyl-CoA (28°C, cooperativity: Hill number 2.0); Homo sapiens [Jain 2009]
- 0.058 mM for 1-acyl-sn-glycero-3-phosphocholine (at 5°C); Oncorhynchus mykiss [Livermore 1988]
- 0.061 mM for 1-acyl-sn-glycero-3-phosphocholine; Oryctolagus cuniculus [Choy 1992, Arche 1987]
- 0.069 mM for 1-acyl-sn-glycero-3-phosphocholine; Saccharomyces cerevisiae [Richard 1998]
- 0.07268 mM for oleoyl-CoA (Vmax: 4698 nmol/min/mg protein); Homo sapiens [Zhao 2008]
- 0.08 mM for 1-acyl-2-lysophosphatidylethanolamine; Homo sapiens [Cao 2008]
- 0.092 mM for 1-alkenyl-sn-glycero-3-phosphocholine (enzyme from heart mitochondria); Cavia porcellus [Arthur 1987]
- 0.1 mM for oleoyl-CoA; Bos taurus [Jackson 2008]
- 0.107 mM for 1-acyl-sn-glycero-3-phosphocholine; Mus musculus [Wise 1980]
- 0.108 mM for oleoyl-CoA; Bos taurus [Castagnet 1997]
- 0.152 mM for oleoyl-CoA; Saccharomyces cerevisiae [Richard 1998]
- 0.2014 mM for linoleoyl-CoA (Vmax: 18148 nmol/min/mg protein); Homo sapiens [Zhao 2008]
- 0.214 mM for alpha-linolenoyl-CoA (28°C, no cooperativity: Hill number 1.0); Homo sapiens [Jain 2009]
- 0.232 mM for stearoyl-CoA (37°C, cooperativity: Hill number 1.4); Homo sapiens [Jain 2009]
- 0.245 mM for Arachidonoyl-CoA (37°C, cooperativity: Hill number 2.0); Homo sapiens [Jain 2009]
- 0.2668 mM for NBD-labelled lysophosphatidylcholine (pH 6.0, 30°C, recombinant enzyme); Homo sapiens [Du 2019]
- 0.7156 mM for Arachidonoyl-CoA (Vmax: 6247 nmol/min/mg protein); Homo sapiens [Zhao 2008]
- 0.7219 mM for 1-palmitoyl-lysophosphatidylcholine (Vmax: 6364 nmol/min/mg protein); Homo sapiens [Zhao 2008]

kcat:
- 0.00314 s-1 for docosahexanoyl-CoA (with 1-octadecenyl-sn-glycero-3-phosphoethanolamine, pH and temperature not specified in the publication); Mus musculus [Eto 2020]
- 0.0132 s-1 for docosahexanoyl-CoA (with 1-palmitoyl-sn-glycero-3-phosphoethanolamine, pH and temperature not specified in the publication); Mus musculus [Eto 2020]

kcat/KM:
- 0.005 mM-1 s-1 for Arachidonoyl-CoA (37°C, cooperativity: Hill number 2.0); Homo sapiens [Jain 2009]
- 0.02 mM-1 s-1 for alpha-linolenoyl-CoA (28°C, no cooperativity: Hill number 1.0); Homo sapiens [Jain 2009]
- 0.02 mM-1 s-1 for stearoyl-CoA (37°C, cooperativity: Hill number 1.4); Homo sapiens [Jain 2009]
- 0.04 mM-1 s-1 for stearoyl-CoA (37°C, cooperativity: Hill number 3.7); Homo sapiens [Jain 2009]
- 0.12 mM-1 s-1 for oleoyl-CoA (37°C, cooperativity: Hill number 1.6); Homo sapiens [Jain 2009]
- 0.16 mM-1 s-1 for Arachidonoyl-CoA (28°C, cooperativity: Hill number 2.0); Homo sapiens [Jain 2009]
- 0.16 mM-1 s-1 for stearoyl-CoA (28°C, cooperativity: Hill number 2.7); Homo sapiens [Jain 2009]
- 0.27 mM-1 s-1 for oleoyl-CoA (28°C, cooperativity: Hill number 2.0); Homo sapiens [Jain 2009]

Specific activity:
- LPCAT activities of wild-type and mutant recombinant Prdx6, lungs isolated from wild-type and mutant mice, and lentiviral vector-infected mouse pulmonary microvascular endothelial cells (MPMVECs), overview; Mus musculus [Fisher 2016]
- LPCAT3 exhibits the highest activity with lysophosphatidylcholine. LPCAT3 exhibits substrate preferences in the order of 1-stearoyl-2-lysophosphatidylcholine > 1-arachidoyl-2-lysophosphatidylcholine > 1-O-hexadecyl-sn-glycero-3-phosphocholine > 1-palmitoyl-2-lysophosphatidylcholine; Homo sapiens [Kazachkov 2008]
- LPCAT3 is most active in utilizing linoleoyl-CoA as acyl donor. Order range: linoleoyl-CoA > palmitoyl-CoA > arachidonoyl-CoA > oleoyl-CoA > stearoyl-CoA; Homo sapiens [Kazachkov 2008]
- activity is different in either its microsomal environment or vesicles and is affected by the phospholipid molecular species environment; Rattus norvegicus [Fyrst 1996]
- among all the different substrates examined, 1-myristoyl-LPC (14:0) and 1-palmitoyl-LPC (16:0) has the most robust activity, whereas no detectable activity is observed using 1-hexanoyl (6:0) and 1-arachidoyl (20:0) LPC as substrates; Homo sapiens [Zhao 2008]
- among the saturated fatty acyl-CoAs, only lauroyl-CoA has comparable activity compared with unsaturated fatty acyl-CoAs. Oleoyl-CoA (18:1), linoleoyl-CoA (18:2), and arachidonoyl-CoA (20:4) all demonstrate robust LPCAT activity; Homo sapiens [Zhao 2008]
- 0.0001 µmol/min/mg (activity in freshly prepared erythrocyte membranes with palmitoyl-CoA as acyl donor); Homo sapiens [Rusnak 2000]
- 0.0004 µmol/min/mg (purified unphosphorylated recombinant mutant D31A enzyme, pH 4.0, 30°C, substrates LPC and palmitoyl CoA); Mus musculus [Fisher 2016]
- 0.0006 µmol/min/mg (activity in stored erythrocyte membranes with palmitoyl-CoA as acyl donor); Homo sapiens [Rusnak 2000]
- 0.0007 µmol/min/mg (activity in freshly prepared erythrocyte membranes with oleoyl-CoA as acyl donor); Homo sapiens [Rusnak 2000]
- 0.0008 µmol/min/mg (activity in stored erythrocyte membranes with oleoyl-CoA as acyl donor); Homo sapiens [Rusnak 2000]
- 0.002 µmol/min/mg (at 5°C); Oncorhynchus mykiss [Livermore 1988]
- 0.0028 µmol/min/mg (crude extract, TLC assay); Rattus norvegicus [Bouroudian 1988]
- 0.0029 µmol/min/mg (crude extract, silic acid microcolumn assay); Rattus norvegicus [Bouroudian 1988]
- 0.0038 µmol/min/mg (at 20°C); Oncorhynchus mykiss [Livermore 1988]
- 0.006 µmol/min/mg (substrate: stearoyl-CoA, 37°C, cooperativity: Hill number 3.7); Homo sapiens [Jain 2009]
- 0.01 µmol/min/mg (partially purified enzyme, 1-palmitoyl-glycero-3-phosphocholine as substrate); Rattus norvegicus [Fyrst 1996]
- 0.013 µmol/min/mg (acyl donor oleoyl-CoA, heart enzyme); Rattus norvegicus [Choy 1992]
- 0.024 µmol/min/mg (purified unphosphorylated recombinant enzyme, pH 7.0, 30°C, substrates LPC and palmitoyl CoA); Homo sapiens [Fisher 2016]
- 0.028 µmol/min/mg; Bos taurus [Weltzien 1979]
- 0.028 µmol/min/mg (purified unphosphorylated recombinant enzyme, pH 7.0, 30°C, substrates LPC and palmitoyl CoA); Rattus norvegicus [Fisher 2016]
- 0.042 µmol/min/mg (integral membrane enzyme, 1-palmitoyl-glycero-3-phosphocholine as substrate); Sus scrofa [Kerkhoff 1998]
- 0.05 µmol/min/mg (substrate: stearoyl-CoA, 28°C, cooperativity: Hill number 2.7); Homo sapiens [Jain 2009]
- 0.058 µmol/min/mg (acyl donor oleoyl-CoA, liver enzyme); Rattus norvegicus [Choy 1992]
- 0.059 µmol/min/mg (purified unphosphorylated recombinant mutant C47S enzyme, pH 4.0, 30°C, substrates LPC and palmitoyl CoA); Mus musculus [Fisher 2016]
- 0.06 µmol/min/mg (1-azido-oleoyl-sn-lysophosphatidyl-N-methyl as substrate); Helianthus annuus [Fraser 2000]
- 0.064 µmol/min/mg (purified unphosphorylated recombinant mutant S32A enzyme, pH 4.0, 30°C, substrates LPC and palmitoyl CoA); Mus musculus [Fisher 2016]
- 0.065 µmol/min/mg (purified unphosphorylated recombinant enzyme, pH 4.0, 30°C, substrates LPC and palmitoyl CoA); Homo sapiens [Fisher 2016]
- 0.065 µmol/min/mg (purified unphosphorylated recombinant mutant H26A enzyme, pH 4.0, 30°C, substrates LPC and palmitoyl CoA); Mus musculus [Fisher 2016]
- 0.065 µmol/min/mg (purified unphosphorylated recombinant wild-type enzyme, pH 4.0, 30°C, substrates LPC and palmitoyl CoA); Mus musculus [Fisher 2016]
- 0.066 µmol/min/mg (purified unphosphorylated recombinant mutant D140A enzyme, pH 4.0, 30°C, substrates LPC and palmitoyl CoA); Mus musculus [Fisher 2016]
- 0.068 µmol/min/mg (purified unphosphorylated recombinant enzyme, pH 4.0, 30°C, substrates LPC and palmitoyl CoA); Rattus norvegicus [Fisher 2016]
- 0.079 µmol/min/mg (acyl donor oleoyl-CoA); Bos taurus [Deka 1986]
- 0.082 µmol/min/mg (substrate: arachidonoyl-CoA, 37°C, cooperativity: Hill number 2.0); Homo sapiens [Jain 2009]
- 0.087 µmol/min/mg (substrate: oleoyl-CoA, 37°C, cooperativity: Hill number 1.6); Homo sapiens [Jain 2009]
- 0.134 µmol/min/mg (acyl donor linoleoyl-CoA); Bos taurus [Deka 1986]
- 0.268 µmol/min/mg (substrate: alpha-linolenoyl-CoA, 28°C, no cooperativity: Hill number 1.0); Homo sapiens [Jain 2009]
- 0.323 µmol/min/mg (substrate: stearoyl-CoA, 37°C, cooperativity: Hill number 1.4); Homo sapiens [Jain 2009]
- 0.393 µmol/min/mg; Rattus norvegicus [Yamashita 1973]
- 0.486 µmol/min/mg (substrate: lysophosphatidylcholine, cooperativity: Hill number 1.7); Homo sapiens [Jain 2009]
- 0.529 µmol/min/mg (substrate: arachidonoyl-CoA, 28°C, cooperativity: Hill number 2.0); Homo sapiens [Jain 2009]
- 0.61 µmol/min/mg (acyl donor arachidonoyl-CoA); Bos taurus [Deka 1986]
- 0.652 µmol/min/mg (purified phosphorylated recombinant enzyme, pH 4.0, 30°C, substrates LPC and palmitoyl CoA); Homo sapiens [Fisher 2016]
- 0.661 µmol/min/mg (purified phosphorylated recombinant enzyme, pH 7.0, 30°C, substrates LPC and palmitoyl CoA); Rattus norvegicus [Fisher 2016]
- 0.662 µmol/min/mg (purified phosphorylated recombinant enzyme, pH 4.0, 30°C, substrates LPC and palmitoyl CoA); Rattus norvegicus [Fisher 2016]
- 0.662 µmol/min/mg (purified phosphorylated recombinant enzyme, pH 7.0, 30°C, substrates LPC and palmitoyl CoA); Homo sapiens [Fisher 2016]
- 0.68 µmol/min/mg (acyl donor arachidonoyl-CoA); Rattus norvegicus [Yamashita 1981]
- 0.759 µmol/min/mg (substrate: oleoyl-CoA, 28°C, cooperativity: Hill number 2.0); Homo sapiens [Jain 2009]
- 13.33 µmol/min/mg (acyl donor oleoyl-CoA); Bos taurus [Sanjanwala 1988]
- 2.3 µmol/min/mg (acyl donor arachidonoyl-CoA); Rattus norvegicus [Hasegawa-Sasaki 1980]
- 4.125 µmol/min/mg (1-acylglycerophosphoinositol O-acyltransferase); Bos taurus [Sanjanwala 1989]
- 9-10 µmol/min/mg; Rattus norvegicus [Gavino 1982]

Function:
- a constitutive type of lyso-PAF acetyltransferase enzyme; Mus musculus [Kita 2019]
- amino acid D31 is crucial for LPCAT activity; Homo sapiens, Mus musculus [Fisher 2016]
- an inducible type of lyso-PAF acetyltransferase enzyme; Mus musculus [Kita 2019]
- lipid extraction and analysis from the seeds of Camelina sativa; Camelina sativa [Klinska 2019]
- the specific activity of flax LPCAT1-catalyzed forward reaction is about 1000 times higher than that of flax DGAT1-catalyzed reaction when the coexpressed recombinant enzymes are assessed in yeast microsomes under in vitro enzyme assays, overview; Linum usitatissimum [Pan 2015]
- evolution (LPLATs have been identified in the membrane-bound O-acyltransferase (MBOAT) and 1-acyl-glycerol-3-phosphate O-acyltransferase families. Lysophosphatidylcholine acyltransferases (LPCATs), including isozymes LPCAT1-4, have LPLAT activities other than LPCAT activity. For example, LPCAT4 has lysophosphatidylethanolamine acyltransferase as well as LPCAT activity); Mus musculus [Shindou 2017]
- evolution (enzyme At1g78690 shares high homology (about 40%) with the cardiolipin remodeling enzyme tafazzin, but the cardiolipin remodeling enzyme tafazzin and the lysophospholipid acyltransferase catalyze unique reactions); Arabidopsis thaliana [Moncada 2017]
- evolution (the LPCAT genes are highly conserved, suggesting that the duplicated LPCAT genes were derived from a segmental duplication event. The segmental duplication is the result of a recent whole-genome duplication event in flax); Linum usitatissimum [Pan 2015]
- evolution (the enzyme belongs to the MBOAT family); Mus musculus [Kita 2019]
- malfunction (LPCAT1 gene-trapped mice show decreased lung saturated phosphatidylcholine and higher perinatal mortality due to respiratory failure. LPCAT1-KO mice also show decreased lung dipalmitoyl-PC and blood oxygenation levels, and lower survival ratios compared to wild-type mice in a ventilator-induced lung injury model, which is an acute lung inflammatory model. Retinal degeneration and defects in visual function are also reported in a mouse strain containing a mutation in LPCAT1, rd11, reduced retinal dipalmitoyl-PC contents in mutant mice, reproducing the similar observation in the lung); Mus musculus [Kita 2019]
- malfunction (LPCAT1 gene-trapped mice show decreased lung saturated phosphatidylcholine and higher perinatal mortality due to respiratory failure. LPCAT1-KO mice also show decreased lung dipalmitoyl-PC and blood oxygenation levels, and lower survival ratios compared to wild-type mice in a ventilator-induced lung injury model, which is an acute lung inflammatory model. Retinal degeneration and defects in visual function are also reported in a mouse strain containing a mutation in LPCAT1, reduced retinal dipalmitoyl-PC contents in mutant mice, reproducing the similar observation in the lung); Mus musculus [Kita 2019]
- malfunction (LPCAT1 knockdown enhances polyunsaturated fatty acids (PUFAs)-induced cytotoxicity. In LPCAT1 knockout mice, DPPC level is reduced and UPR is activated in the retina. In a study of rd11 mice in which there is a natural loss-of-function of LPCAT1, the level of DPPC in the retina is decreased, resulting in retinal degeneration); Mus musculus [Akagi 2016]
- malfunction (LPCAT1 knockdown enhances polyunsaturated fatty acids (PUFAs)-induced cytotoxicity. Transfection of an siRNA against LPCAT1 efficiently reduces protein expression of LPCAT1 in HeLa cells. LPCAT1 knockdown cells show a significant reduction in the amount of DPPC upon eicosapentaenoic acid (EPA; 20:5) treatment compared with siControl-transfected cells, whereas the amounts of EPA-containing species are not affected by LPCAT1 knockdown. Oleic acid treatment has no effect); Homo sapiens [Akagi 2016]
- malfunction (LPCAT3 deficiency decreases arachidonic acid containing PC, PE, and PS and induces neonatal lethality due to triacylglycerol (TG) accumulation and dysfunction in enterocytes. LPCAT3-KO mice show longer and bigger small intestine. In response to high-fat feeding, LPCAT3 deficiency in the intestine increases a gut hormone, GLP-1, and oleoylethanolamide. These results suggest that AA-containing PC is a key molecule in regulating dietary lipid absorption. LPCAT3 deficiency reduces cholesterol efflux in macrophages and intestine. Excess cellular cholesterol by LPCAT3 deficiency increases intestinal stem cell proliferation and promotes tumorigenesis); Mus musculus [Kita 2019]
- malfunction (LPCAT3 knockdown induces a spindle-shaped morphology typical of M1-polarized macrophages, increases the secretion of CXCL10, and decreases the levels of CD206 in interleukin-4-activated U-937 cells. Knockdown of LPCAT3 shifts the differentiation of phorbol ester-treated U-937 cells to M1-polarized macrophages. Decrease in the content of phosphatidylcholine containing linoleic acid or arachidonic acid in biological membranes caused by the suppression of LPCAT3 may influencemembrane fluidity, curvature and function); Homo sapiens [Taniguchi 2015]
- malfunction (LPCAT4 knockdown decreases mRNA and protein levels of chondrogenic markers as well as Alcian blue staining intensity and alkaline phosphatase activity in ATDC5 cells. Knockdown of LPCAT4 suppresses the mRNA levels of chondrogenic differentiation markers, Col10, alkaline phosphatase (ALP), aggrecan, and transforming growth factor-beta (TGF-beta) and protein expression of Col10. LPCAT4 plays important roles during the transition of chondrocytes into hypertrophic chondrocytes and/or a mineralized phenotype. LPCAT4 knockdown inhibits hypertrophy/mineralization after a chondrogenic phenotype has been attained in ATDC5 cells); Mus musculus [Shindou 2017]
- malfunction (Neuro 2A cells overexpressing LPEAT2 underwent cell death with necrotic morphology when differentiated into neuron-like cells, with supplementation with 22:6 (DHA)); Mus musculus [Eto 2020]
- malfunction (despite di-acylate phosphatidylglycerol being a substrate, overexpression of At1g78690 in Escherichia coli leads to the accumulation of acyl-PG. Cardiolipin also accumulates in cells overexpressing At1g78690, cardiolipin is found in the inner mitochondrial membrane in eukaryotes and is critical for mitochondrial function. It serves as a necessary proton trap for oxidative phosphorylation and is a trigger for apoptosis); Arabidopsis thaliana [Moncada 2017]
- malfunction (the liver X receptor-mediated effects on arachidonic acid distribution are abolished by LPCAT3 silencing, and a redistribution of arachidonic acid toward the neutral lipid fraction is observed); Homo sapiens [Ishibashi 2013]
- malfunction (transient liver-specific knockdown of LPCAT3 in mice affects PPARdelta-mediated activation of several hepatic genes involving in fatty acid metabolism. Mice lacking LPCAT3 in the liver show reduced plasma triglycerides and hepatosteatosis and secrete lipid-poor VLDL lacking arachidonoyl phospholipids); Mus musculus [Singh 2017]
- malfunction (upon hepatitis C virus (HCV) infection, both Huh-7.5.1 cells and primary human hepatocytes (PHH) show decreased levels of LPCAT1 transcript and protein, consistent with transcriptional downregulation. LPCAT1 depletion in either naive or infected Huh-7.5.1 cells results in altered lipid metabolism characterised by lipid droplet remodelling, increased triacylglycerol storage, and increased secretion of VLDL. In infected Huh-7.5.1 cells or PHH, LPCAT1 depletion increases production of the viral particles of lowest density and highest infectivity); Homo sapiens [Beilstein 2017]
- metabolism (key enzyme in platelet-activating factor biosynthesis); Rattus norvegicus [Yamazaki 2013]
- metabolism (phospholipase A2 (PLA2) plays a role in membrane phospholipid remodeling by coupling with re-acylation processes mediated by lysophospholipid acyltransferases (LPLATs) to generate sn-1/sn-2 fatty acid asymmetry of phospholipids. Lysophospholipids are acylated by LPLAT to generate phospholipids phosphatidic acid (PA), phosphatidylcholine (PC), phosphatidylethanolamine (PE), phosphatidylserine (PS), phosphatidylinositol (PI), phosphatidylglycerol (PG), and cardiolipin (CL) by LPLATs. In the Kennedy pathway, glycerol-3-phosphate (G3P) is first acylated by glycerol-phosphate acyltransferase (GPAT) to form lyso-PA (LPA), which is subsequently converted to PA by LPA-acyltransferase (LPAAT)); Mus musculus [Kita 2019]
- metabolism (phospholipase A2 (PLA2) plays a role in membrane phospholipid remodeling by coupling with re-acylation processes mediated by lysophospholipid acyltransferases (LPLATs) to generate sn-1/sn-2 fatty acid asymmetry of phospholipids. Lysophospholipids are acylated by LPLAT to generate phospholipids phosphatidic acid (PA), phosphatidylcholine (PC), phosphatidylethanolamine (PE), phosphatidylserine (PS), phosphatidylinositol (PI), phosphatidylglycerol (PG), and cardiolipin (CL) by LPLATs. In the Kennedy pathway, glycerol-3-phosphate (G3P) is first acylated by glycerol-phosphate acyltransferase (GPAT) to form lyso-PA (LPA), which is subsequently converted to PA by LPA-acyltransferase (LPAAT). Dipalmitoyl-PC is biosynthesized by LPCAT1 in the Lands' cycle); Mus musculus [Kita 2019]
- metabolism (phospholipase A2 (PLA2) plays a role in membrane phospholipid remodeling by coupling with re-acylation processes mediated by lysophospholipid acyltransferases (LPLATs) to generate sn-1/sn-2 fatty acid asymmetry of phospholipids. Lysophospholipids are acylated by LPLAT to generate phospholipids phosphatidic acid (PA), phosphatidylcholine (PC), phosphatidylethanolamine (PE), phosphatidylserine (PS), phosphatidylinositol (PI), phosphatidylglycerol (PG), and cardiolipin (CL) by LPLATs. In the Kennedy pathway, glycerol-3-phosphate (G3P) is first acylated by glycerol-phosphate acyltransferase (GPAT) to form lyso-PA (LPA), which is subsequently converted to PA by LPA-acyltransferase (LPAAT). PAF is a potent phospholipid mediator that is biosynthesized by lyso-PAF acetyltransferase using lyso-PAF and acetyl-CoA); Mus musculus [Kita 2019]
- metabolism (the enzyme is involved in the Kennedy pathway for triacylglycerol synthesis, biochemical coupling of isozyme LPCAT1 and the diacylglycerol acyltransferase DGAT1-1-catalyzed reactions, overview. Both enzymes are required for synthesis of triacylgycerol); Linum usitatissimum [Pan 2015]
- metabolism (the liver X receptor-mediated induction of enzyme LPCAT3 specifically regulates the metabolism of arachidonic acid, the precursor of key inflammatory mediators, such as eicosanoids. Liver X receptor and lysophosphatidylcholine acyltransferase 3 modulate the fatty acid composition of human macrophages, overview); Homo sapiens [Ishibashi 2013]
- physiological function (double knockdown of both isoforms LPCAT1 and LPCAT2 in A-431 cells leads to strong reduction of lipid-droplet-associated enzymic activity); Homo sapiens [Moessinger 2011]
- physiological function (double knockdown of both isoforms LPCAT1 and LPCAT2 in A-431 cells or single knockdown of isoform LPCAT1 in Hu-H7 cells leads to strong reduction of lipid-droplet-associated enzymic activity. Reduction of LPCAT1 activity in Hu-H7 cells is associated with a morphological alteration in the lipid droplet pool, the mean lipid droplet size increases, although the amount of stored triacylglycerols remains constant); Homo sapiens [Moessinger 2011]

References:
[Yamashita 1981] Yamashita, S.; Hosaka, K.; Miki, Y.; Numa, S. Glycerolipid acyltransferases from rat liver: 1-acylglycerophosphate acyltransferase, 1-acylglycerophosphorylcholine acyltransferase, and diacylglycerol acyltransferase (1981), Methods Enzymol., 71, 528-536.
[Livermore 1988] Livermore, R.C.; Hazel, J.R. Properties of microsomal acyl-CoA:lysophosphatidylcholine acyltransferase from liver of thermally acclimated rainbow trout, Salmo gairdneri (1988), J. Comp. Physiol. B, 158, 363-368.
[Gavino 1982] Gavino, V.C.; Deamer, D.W. Purification of acyl CoA:1-acyl-sn-glycero-3-phosphorylcholine acyltransferase (1982), J. Bioenerg. Biomembr., 14, 513-526.
[Weltzien 1979] Weltzien, H.U.; Richter, G.; Ferber, E. Detergent properties of water-soluble choline phosphatides. Selective solubilization of acyl-CoA:lysolecithin acyltransferase from thymocyte plasma membranes (1979), J. Biol. Chem., 254, 3652-3657.
[Wise 1980] Wise, R.W.; Sun, G.Y.; MacQuarrie, R. The kinetic properties of oleoyl-CoA:1-acyl-sn-glycero-3-phosphocholine O-acyltransferase from mouse-brain microsomes (1980), Eur. J. Biochem., 109, 201-206.
[Choy 1992] Choy, P.C.; Tardi, P.G.; Mukherjee, J.J. Lysophosphatidylcholine acyltransferase (1992), Methods Enzymol., 209, 80-86.
[Arche 1987] Arche, R.; Estrada, P.; Acebal, C. The kinetic mechanism of acyl-CoA:lysolecithin acyltransferase from rabbit lung (1987), Arch. Biochem. Biophys., 257, 131-139.
[Deka 1986] Deka, N.; Sun, G.Y.; MacQuarrie, R. Purification and properties of acyl-CoA:1-acyl-sn-glycero-3-phosphocholine-O-acyltransferase from bovine brain microsomes (1986), Arch. Biochem. Biophys., 246, 554-563.
[Sanjanwala 1988] Sanjanwala, M.; Sun, G.Y.; Cutrera, M.A.; MacQuarrie, R. Acylation of lysophosphatidylcholine in bovine heart muscle microsomes: purification and kinetic properties of acyl-CoA: 1-acyl-sn-glycero-3-phosphocholine O-acyltransferase (1988), Arch. Biochem. Biophys., 265, 476-483.
[Sanjanwala 1989] Sanjanwala, M.; Sun, G.Y.; MacQuarrie, R. Purification and kinetic properties of lysophosphatidylinositol acyltransferase from bovine heart muscle microsomes and comparison with lysophosphatidylcholine acyltransferase (1989), Arch. Biochem. Biophys., 271, 407-413.
[Arthur 1987] Arthur, G.; Page, L.L.; Zaborniak, C.L.; Choy, P.C. The acylation of lysophosphoradylglycerocholines in guinea-pig heart mitochondria (1987), Biochem. J., 242, 171-175.
[Bouroudian 1988] Bouroudian, M.; Chautan, M.; Termine, E.; Lafont, H.; Nalbone, G. Use of a silicic acid microcolumn to assay acyl-CoA: lysophosphatidylcholine acyltransferase (1988), Biochim. Biophys. Acta, 960, 253-256.
[Hasegawa-Sasaki 1980] Hasegawa-Sasaki, H.; Ohno, K. Extraction and partial purification of acyl-CoA:1-acyl-sn-glycero-3-phosphocholine acyltransferase from rat liver microsomes (1980), Biochim. Biophys. Acta, 617, 205-217.
[Yamashita 1973] Yamashita, S.; Hosaka, K.; Numa, S. Acyl-donor specificities of partially purified 1-acylglycerophosphate acyltransferase, 2-acylglycerophosphate acyltransferase and 1-acylglycerophosphorylcholine acyltransferase from rat-liver microsomes (1973), Eur. J. Biochem., 38, 25-31.
[Testet 1996] Testet, E.; Bessoule, J.J.; Mongrand, S.; Guillot-Salomon, T.; Cantrel, C.; Cassagne, C. Occurrence of an acyl-CoA:1-acylglycerophosphorylcholine acyltransferase in plant mitochondria (1996), FEBS Lett., 399, 87-91.
[Fyrst 1996] Fyrst, H.; Pham, D.V.; Lubin, B.H.; Kuypers, F.A. Formation of vesicles by the action of acyl-CoA:1-acyllsophosphatidylcholine acyltransferase from rat liver microsomes: optimal solubilization conditions and analysis of lipid composition and enzyme activity (1996), Biochemistry, 35, 2644-2650.
[Castagnet 1997] Castagnet, P.I.; Giusto, N.M. Acyl-CoA:lysophosphatidylcholine acyltransferase activity in bovine retina rod outer segments (1997), Arch. Biochem. Biophys., 340, 124-134.
[Richard 1998] Richard, M.G.; McMaster, C.R. Lysophosphatidylcholine acyltransferase activity in Saccharomyces cerevisiae: regulation by a high-affinity Zn2+ binding site (1998), Lipids, 33, 1229-1234.
[Kerkhoff 1998] Kerkhoff, C.; Habben, K.; Gehring, L.; Resch, K.; Kaever, V. Substrate specificity of acyl-CoA:lysophospholipid acyltransferase (LAT) from pig spleen (1998), Arch. Biochem. Biophys., 351, 220-226.
[Fraser 2000] Fraser, T.; Stobart, K. Partial purification and photoaffinity labelling of sunflower acyl-CoA:lysophosphatidylcholine acyltransferase (2000), Biochem. Soc. Trans., 28, 715-718.
[Rusnak 2000] Rusnak, A.; Coghlan, G.; Zelinski, T.; Hatch, G.M. Incorporation of fatty acids into phosphatidylcholine is reduced during storage of human erythrocytes: evidence for distinct lysophosphatidylcholine acyltransferases (2000), Mol. Cell. Biochem., 213, 137-143.
[Akermoun 2002] Akermoun, M.; Testet, E.; Cassagne, C.; Bessoule, J.J. Inhibition of the plastidial phosphatidylcholine synthesis by silver, copper, lead and mercury induced by formation of mercaptides with the lyso-PC acyltransferase (2002), Biochim. Biophys. Acta, 1581, 21-28.
[Nakanishi 2006] Nakanishi, H.; Shindou, H.; Hishikawa, D.; Harayama, T.; Ogasawara, R.; Suwabe, A.; Taguchi, R.; Shimizu, T. Cloning and characterization of mouse lung-type acyl-CoA:lysophosphatidylcholine acyltransferase 1 (LPCAT1). Expression in alveolar type II cells and possible involvement in surfactant production (2006), J. Biol. Chem., 281, 20140-20147.
[Chambers 2005] Chambers, K.; Judson, B.; Brown, W.J. A unique lysophospholipid acyltransferase (LPAT) antagonist, CI-976, affects secretory and endocytic membrane trafficking pathways (2005), J. Cell Sci., 118, 3061-3071.
[Zhao 2008] Zhao, Y.; Chen, Y.Q.; Bonacci, T.M.; Bredt, D.S.; Li, S.; Bensch, W.R.; Moller, D.E.; Kowala, M.; Konrad, R.J.; Cao, G. Identification and characterization of a major liver lysophosphatidylcholine acyltransferase (2008), J. Biol. Chem., 283, 8258-8265.
[Kazachkov 2008] Kazachkov, M.; Chen, Q.; Wang, L.; Zou, J. Substrate preferences of a lysophosphatidylcholine acyltransferase highlight its role in phospholipid remodeling (2008), Lipids, 43, 895-902.
[Cao 2008] Cao, J.; Shan, D.; Revett, T.; Li, D.; Wu, L.; Liu, W.; Tobin, J.F.; Gimeno, R.E. Molecular identification of a novel mammalian brain isoform of acyl-CoA:lysophospholipid acyltransferase with prominent ethanolamine lysophospholipid acylating activity, LPEAT2 (2008), J. Biol. Chem., 283, 19049-19057.
[Jain 2009] Jain, S.; Zhang, X.; Khandelwal, P.J.; Saunders, A.J.; Cummings, B.S.; Oelkers, P. Characterization of human lysophospholipid acyltransferase 3 (2009), J. Lipid Res., 50, 1563-1570.
[Jackson 2008] Jackson, S.K.; Abate, W.; Tonks, A.J. Lysophospholipid acyltransferases: novel potential regulators of the inflammatory response and target for new drug discovery (2008), Pharmacol. Ther., 119, 104-114.
[Moessinger 2011] Moessinger, C.; Kuerschner, L.; Spandl, J.; Shevchenko, A.; Thiele, C. Human lysophosphatidylcholine acyltransferases 1 and 2 are located in lipid droplets where they catalyze the formation of phosphatidylcholine (2011), J. Biol. Chem., 286, 21330-21339.
[Ishibashi 2013] Ishibashi, M.; Varin, A.; Filomenko, R.; Lopez, T.; Athias, A.; Gambert, P.; Blache, D.; Thomas, C.; Gautier, T.; Lagrost, L.; Masson, D. Liver X receptor regulates arachidonic acid distribution and eicosanoid release in human macrophages: a key role for lysophosphatidylcholine acyltransferase 3 (2013), Arterioscler. Thromb. Vasc. Biol., 33, 1171-1179.
[Yamazaki 2013] Yamazaki, Y.; Yasuda, K.; Matsuyama, T.; Ishihara, T.; Higa, R.; Sawairi, T.; Yamaguchi, M.; Egi, M.; Akai, S.; Miyase, T.; Ikari, A.; Miwa, M.; Sugatani, J. A Penicillium sp. F33 metabolite and its synthetic derivatives inhibit acetyl-CoA:1-O-alkyl-sn-glycero-3-phosphocholine acetyltransferase (a key enzyme in platelet-activating factor biosynthesis) and carrageenan-induced paw edema in mice (2013), Biochem. Pharmacol., 86, 632-644.
[Pan 2015] Pan, X.; Chen, G.; Kazachkov, M.; Greer, M.S.; Caldo, K.M.; Zou, J.; Weselake, R.J. In vivo and in vitro evidence for biochemical coupling of reactions catalyzed by lysophosphatidylcholine acyltransferase and diacylglycerol acyltransferase (2015), J. Biol. Chem., 290, 18068-18078.
[Taniguchi 2015] Taniguchi, K.; Hikiji, H.; Okinaga, T.; Hashidate-Yoshida, T.; Shindou, H.; Ariyoshi, W.; Shimizu, T.; Tominaga, K.; Nishihara, T. Essential role of lysophosphatidylcholine acyltransferase 3 in the induction of macrophage polarization in PMA-treated U937 cells (2015), J. Cell. Biochem., 116, 2840-2848.
[Moncada 2017] Moncada, R.M.; Blackshear, K.J.; Garrett, T.A. The Arabidopsis thaliana lysophospholipid acyltransferase At1g78690p acylates lysocardiolipins (2017), Biochem. Biophys. Res. Commun., 493, 340-345 .
[Eto 2020] Eto, M.; Shindou, H.; Yamamoto, S.; Tamura-Nakano, M.; Shimizu, T. Lysophosphatidylethanolamine acyltransferase 2 (LPEAT2) incorporates DHA into phospholipids and has possible functions for fatty acid-induced cell death (2020), Biochem. Biophys. Res. Commun., 526, 246-252 .
[Kita 2019] Kita, Y.; Shindou, H.; Shimizu, T. Cytosolic phospholipase A2 and lysophospholipid acyltransferases (2019), Biochim. Biophys. Acta, 1864, 838-845 .
[Akagi 2016] Akagi, S.; Kono, N.; Ariyama, H.; Shindou, H.; Shimizu, T.; Arai, H. Lysophosphatidylcholine acyltransferase 1 protects against cytotoxicity induced by polyunsaturated fatty acids (2016), FASEB J., 30, 2027-2039 .
[Du 2019] Du, X.; Hu, J.; Zhang, Q.; Liu, Q.; Xiang, X.; Dong, J.; Lou, B.; He, S.; Gu, X.; Cao, Y.; Li, Y.; Ding, T. A novel assay for measuring recombinant human lysophosphatidylcholine acyltransferase 3 activity (2019), FEBS open bio, 9, 1734-1743 .
[Beilstein 2017] Beilstein, F.; Lemasson, M.; Pene, V.; Rainteau, D.; Demignot, S.; Rosenberg, A.R. Lysophosphatidylcholine acyltransferase 1 is downregulated by hepatitis C virus impact on production of lipo-viro-particles (2017), Gut, 66, 2160-2169 .
[Singh 2017] Singh, A.B.; Liu, J. Identification of hepatic lysophosphatidylcholine acyltransferase 3 as a novel target gene regulated by peroxisome proliferator-activated receptor delta (2017), J. Biol. Chem., 292, 884-897 .
[Fisher 2016] Fisher, A.B.; Dodia, C.; Sorokina, E.M.; Li, H.; Zhou, S.; Raabe, T.; Feinstein, S.I. A novel lysophosphatidylcholine acyl transferase activity is expressed by peroxiredoxin 6 (2016), J. Lipid Res., 57, 587-596 .
[Klinska 2019] Klinska, S.; Jasieniecka-Gazarkiewicz, K.; Banas, A. Acyl-CoA lysophosphatidylcholine acyltransferases (LPCATs) of Camelina sativa seeds biochemical properties and function (2019), Planta, 250, 1655-1670 .
[Shindou 2017] Shindou, H.; Shimizu, T.; Okinaga, T.; Seta, Y.; Tominaga, K.; Nishihara, T. Lysophosphatidylcholine acyltransferase 4 is involved in chondrogenic differentiation of ATDC5 cells (2017), Sci. Rep., 7, 16701 .